N(4)-{beta-D-Gal-(1->4)-beta-D-GlcNAc-(1->2)-[beta-D-Gal-(1->4)-beta-D-GlcNAc-(1->4)]-alpha-D-Man-(1->3)-[beta-D-Gal-(1->4)-beta-D-GlcNAc-(1->2)-[beta-D-Gal-(1->4)-beta-D-GlcNAc-(1->6)]-alpha-D-Man-(1->6)]-beta-D-Man-(1->4)-beta-D-GlcNAc-(1->4)-beta-D-GlcNAc}-L-asparaginyl-[protein] (cpd42705) in ModelSEED biochemistry

Formed in:
- 4 UDP-D-galactopyranose + N(4)-{beta-D-GlcNAc-(1->2)-[beta-D-GlcNAc-(1->4)]-alpha-D-Man-(1->3)-[beta-D-GlcNAc-(1->2)-[beta-D-GlcNAc-(1->6)]-alpha-D-Man-(1->6)]-beta-D-Man-(1->4)-beta-D-GlcNAcl-(1->4)-beta-D-GlcNAc}-L-asparaginyl-[protein] <=> 4 UDP + 4 H+ + N(4)-{beta-D-Gal-(1->4)-beta-D-GlcNAc-(1->2)-[beta-D-Gal-(1->4)-beta-D-GlcNAc-(1->4)]-alpha-D-Man-(1->3)-[beta-D-Gal-(1->4)-beta-D-GlcNAc-(1->2)-[beta-D-Gal-(1->4)-beta-D-GlcNAc-(1->6)]-alpha-D-Man-(1->6)]-beta-D-Man-(1->4)-beta-D-GlcNAc-(1->4)-beta-D-GlcNAc}-L-asparaginyl-[protein] (rxn54061)
Consumed in:
- CMP-N-acetylneuraminate + N(4)-{beta-D-Gal-(1->4)-beta-D-GlcNAc-(1->2)-[beta-D-Gal-(1->4)-beta-D-GlcNAc-(1->4)]-alpha-D-Man-(1->3)-[beta-D-Gal-(1->4)-beta-D-GlcNAc-(1->2)-[beta-D-Gal-(1->4)-beta-D-GlcNAc-(1->6)]-alpha-D-Man-(1->6)]-beta-D-Man-(1->4)-beta-D-GlcNAc-(1->4)-beta-D-GlcNAc}-L-asparaginyl-[protein] <=> CMP + H+ + N(4)-{beta-D-Gal-(1->4)-beta-D-GlcNAc-(1->2)-[beta-D-Gal-(1->4)-beta-D-GlcNAc-(1->4)]-alpha-D-Man-(1->3)-[alpha-Neu5Ac-(2->3)-beta-D-Gal-(1->4)-beta-D-GlcNAc-(1->2)-[beta-D-Gal-(1->4)-beta-D-GlcNAc-(1->6)]-alpha-D-Man-(1->6)]-beta-D-Man-(1->4)-beta-D-GlcNAc-(1->4)-beta-D-GlcNAc}-L-asparaginyl-[protein] (rxn54062)